Organism: Corynebacterium glutamicum ATCC 13032
Source: Abasy Atlas
Method: natural decomposition of the regulatory network into locally independent modules

Genes:
- cg0072
- cg0292: transposase
- cg0297: hypothetical protein
- cg0364
- cg0384: ribosomal large subunit pseudouridine synthase C
- cg0408
- cg0415: low molecular weight phosphotyrosine protein phosp
- cg0416: hypothetical protein
- cg0451
- cg0452: hypothetical protein
- cg0706
- cg0707: two component sensor kinase
- cg0710: hypothetical protein
- cg0781: membrane protein
- cg0823: nitrilotriacetate monooxygenase component A
- cg0824: transposase
- cg0892: hypothetical protein
- cg1001: large conductance mechanosensitive channel
- cg1150: hypothetical protein
- cg1322: hypothetical protein
- cg1325
- cg1426: glutathione S-transferase
- cg1671: hypothetical protein
- cg1848: coenzyme F420-dependent N5,N10-methylene tetrahydromethanopterin reductase or related flavin-dependent
- cg1849
- cg1850
- cg2126
- cg2329: coenzyme F420-dependent N5,N10-methylene tetrahydromethanopterin reductase or related flavin-dependent
- cg2426: transposase
- cg2444: hypothetical protein
- cg2485: alkaline phosphatase
- cg2599: pirin
- cg2649
- cg2684: DedA family membrane protein
- cg2759: transposase
- cg2773
- cg2811
- cg2812
- cg2873: prolyl oligopeptidase
- cg2953: benzaldehyde dehydrogenase
- cg3004: succinic semialdehyde dehydrogenase
- cg3077
- cg3142: hypothetical protein
- cg3143: hypothetical protein
- cg3258: ribosomal pseudouridine synthase
- cg3264: hypothetical protein
- cg3272: hypothetical protein
- cg3273
- cg3274
- cg3291: Crp family regulatory protein
- cg3293: hypothetical protein
- cg3295: cation transport ATPase
- cg3320: ABC-type transport system, involved in lipoprotein release, permease component
- cg3321: ABC-type transport system, involved in lipoprotein release, ATPase component
- cg3322
- cg3413: branched-chain amino acid permease (azaleucine resistance)
- cg3418: hypothetical protein
- clgR: transcriptional regulator
- clpC: ATP-dependent protease
- clpP1: ATP-dependent Clp protease proteolytic subunit
- clpP2: ATP-dependent Clp protease proteolytic subunit
- dnaJ2: molecular chaperone DnaJ
- dnaK: molecular chaperone DnaK
- esrR: two component response regulator
- glgE: alpha-amylase
- grpE: heat shock protein GrpE
- hspR: transcriptional regulator MERR family
- msrA: methionine sulfoxide reductase A
- recR: recombination protein RecR
- rosR: MarR family transcriptional regulator

Regulatory module: Module M10.4: protein folding
Enriched processes: protein folding (GO:0006457, q = 5.9e-03)
